RABGEF1: innate immunity interactions
Curated in InnateDB. Organism: Homo sapiens.

- KXD1 interacts with RABGEF1 (physical association). pull down, T cell, embryonic kidney cell line, PMID 16189514; affinity chromatography technology, PMID 16189514